Candidate Homo sapiens genes, from OCR of the figure and alias matching: IL7R, PREB, BAX, SYK, BAD, FOXO1, BLNK, IRF4, PIM1, PIM2, SPIC, RAG2, ATM
Candidate Mus musculus genes, from OCR of the figure and alias matching: Il7r, Preb, Bax, Syk, Bad, Foxo1, Blnk, Irf4, Pim1, Pim2, Spic, Rag2, Atm

Caption: In large pre-B cells, IL-7 receptor (IL-7R) signalling activates AKT and the Janus kinase (JAK)–signal transducer and activator of transcription 5 (STAT5) pathway. This inhibits Iglk gene transcription and accessibility, inhibits recombination-activating gene (RAG) expression by causing degradation of forkhead box protein O1 (FOXO1) and promotes proliferation and survival of large pre-B cells, in part, through inhibition of the apoptosis regulator BAX by PIM1-mediated and AKT-mediated phosphorylation of BCL-2-associated agonist of cell death (BAD). b | In small pre-B cells, loss of IL-7R signalling leads to increased activity of tyrosine protein kinase SYK and B cell linker protein (BLNK), which augments signalling through the pre-B cell receptor (pre-BCR), leading to the induction of interferon regulatory factor 4 (IRF4) expression and induction of Iglk gene transcription and accessibility. Loss of AKT signals results in FOXO1-driven expression of Rag1 and Rag2 and loss of IL-7R-mediated proliferative and survival signals. Pre-BCR signals can also drive proliferation, although not as strongly as IL-7R signals. c | The initiation of Iglk gene rearrangement and the generation of RAG double-strand breaks (DSBs) leads to the activation of ataxia telangiectasia mutated (ATM), which initiates both a canonical DNA damage response (cDDR) and a non-canonical DNA damage response (ncDDR). The ncDDR is mediated, in part, by the activation of a nuclear factor-κB1 (NF-κB1)-dependent and NF-κB2-dependent genetic programme. The induction of SPIC represses Iglk gene transcription and antagonizes pre-BCR signals by inhibiting SYK and BLNK expression. This ncDDR genetic programme also promotes survival through the induction of PIM2, which phosphorylates BAD to inhibit BAX. p53 and PIM2 also enforce the G1 to S checkpoint. ATM activation leads to reduced Rag expression through inhibition of growth arrest and DNA damage-inducible protein GADD45α expression and through direct phosphorylation and inhibition of RAG2. RAG DSBs also trigger an ncDDR that inhibits the production of IL-7 by local stromal cells. Collectively, these ncDDR pathways prevent the generation of additional RAG DSBs, promote survival and block proliferation in cells with existing RAG DSBs. P, phosphorylation.
Paper: At the intersection of DNA damage and immune responses. Jeffrey J. Bednarski, et al. Nat Rev Immunol. 2019 Apr;19(4):231-242. PMC6438741, F3
Pathway figure: At the intersection of DNA damage and immune responses
